A drug

[Properties]
  Formula: C29H40O3
  Exact mass: 436.2977
  Mol weight: 436.62

[Efficacy]
  Anabolic

[Interactions]
  Drug interaction

[Class]
  Hormonal agent
  DG01590  Androgen receptor agonist
  DG01605  Anabolic steroid

The drug described above: Bolmantalate (USAN/INN)
KEGG drug D03147

[Classification]
  Drug groups > Hormonal agent > DG01590  Androgen receptor agonist > DG01605  Anabolic steroid

[Comment]
  Estrene derivative

[Cross-references]
  CAS: 1491-81-2
  PubChem: 17397301
  LigandBox: D03147
  NIKKAJI: J7.502G
